Pentose phosphate pathway in Cricetulus griseus
Subsystem of iCHOv1_DG44, a genome-scale metabolic model of Cricetulus griseus. It holds 11 reactions and 8 genes.
The model file names no subsystems; reactions are grouped by the subsystem or pathway that their identifiers have in BiGG, VMH, KEGG or MetaCyc, so a group may be only a fragment of its pathway.

reaction | equation | compartment | EC | gene rule | PMID
Glucose 6-phosphate dehydrogenase | D-Glucose 6-phosphate + NADP+ ⇌ 6-phospho-D-glucono-1,5-lactone + H+ + NADPH | cytosol | 1.1.1.363, 1.1.1.49 | G6pd | -
Glucose 6 phosphate dehydrogenase  endoplasmic reticulum | D-Glucose 6-phosphate + NADP+ ⇌ 6-phospho-D-glucono-1,5-lactone + H+ + NADPH | endoplasmic reticulum | 1.1.1.363, 1.1.1.49 | H6pd | -
6-phosphogluconolactonase, endoplasmic reticulum | 6-phospho-D-glucono-1,5-lactone + H2O → 6-Phospho-D-gluconate + H+ | endoplasmic reticulum | 3.1.1.31 | H6pd | -
Phosphogluconate dehydrogenase, endoplasmic reticulum | 6-Phospho-D-gluconate + NADP+ → CO2 + NADPH + D-Ribulose 5-phosphate | endoplasmic reticulum | 1.1.1.44, 1.1.1.351 | - | -
D-Ribose-5-phosphate ketol-isomerase Pentose phosphate pathway EC:5.3.1.6 | Alpha-D-Ribose 5-phosphate ⇌ D-Ribulose 5-phosphate | endoplasmic reticulum | 5.3.1.6 | - | -
Ribose-5-phosphate isomerase | Alpha-D-Ribose 5-phosphate ⇌ D-Ribulose 5-phosphate | cytosol | 5.3.1.6 | Rpia | -
Ribulose 5-phosphate 3-epimerase | D-Ribulose 5-phosphate ⇌ D-Xylulose 5-phosphate | cytosol | 5.1.3.1 | Rpe | -
Transketolase | Alpha-D-Ribose 5-phosphate + D-Xylulose 5-phosphate ⇌ Glyceraldehyde 3-phosphate + Sedoheptulose 7-phosphate | cytosol | 2.2.1.1 | Tktl1 or Tkt or Tktl2 | -
Transketolase | D-Erythrose 4-phosphate + D-Xylulose 5-phosphate ⇌ D-Fructose 6-phosphate + Glyceraldehyde 3-phosphate | cytosol | 2.2.1.1 | Tktl1 or Tkt or Tktl2 | -
Transaldolase | Glyceraldehyde 3-phosphate + Sedoheptulose 7-phosphate ⇌ D-Erythrose 4-phosphate + D-Fructose 6-phosphate | cytosol | 2.2.1.2 | Taldo1 | -
Ribitol:NAD+ 2-oxidoreductase Pentose and glucuronate interconversions EC:1.1.1.56 | H+ + NADH + D-Ribose ⇌ NAD+ + Ribitol | cytosol | 1.1.1.21 | - | -

Genes: G6pd, H6pd, Tktl1, Tkt, Tktl2, Rpe, Rpia, Taldo1